Organism: Homo sapiens

Receptors in cell-cell communication lists:
1. ADRA1A (Alpha-1A adrenergic receptor): listed by NeuronChatDB; Neurotransmitter
2. ADRA1B (Alpha-1B adrenergic receptor): listed by NeuronChatDB; Neurotransmitter
3. ADRA1D (Alpha-1D adrenergic receptor): listed by NeuronChatDB; Neurotransmitter
4. ADRA2A (Alpha-2A adrenergic receptor): listed by NeuronChatDB; Neurotransmitter
5. ADRA2B (Alpha-2B adrenergic receptor): listed by NeuronChatDB; Neurotransmitter
6. ADRA2C (Alpha-2C adrenergic receptor): listed by NeuronChatDB; Neurotransmitter
7. ADRB1 (Beta-1 adrenergic receptor): listed by NeuronChatDB; Neurotransmitter
8. ADRB2 (Beta-2 adrenergic receptor): listed by NeuronChatDB; Neurotransmitter
9. ADRB3 (Beta-3 adrenergic receptor): listed by NeuronChatDB; Neurotransmitter

Ligand: Epi (made or released through TH+DDC+DBH+PNMT+SLC18A1+SLC18A2)